Organism: Pseudomonas aeruginosa PAO1
Location: Extracellular
General function: protein secretion by the type III secretion system, protein secretion by the type III secretion system, pathogenesis

## Gene Ontology
Process: protein secretion by the type III secretion system; protein secretion by the type III secretion system; pathogenesis

Protein: translocation protein in type III secretion (pscP, PA1695)